Curated chemical-gene interactions, Comparative Toxicogenomics Database
Organism: organism not stated

The compound results in decreased activity of protein:
- PTGS1, PTGS2 (PMID 17606472)

Compound: Phenacetin (MeSH D010615)
